Regulon: SgaR2 regulon
Organism: Streptococcus agalactiae 2603V/R
Source: RegPrecise 3
Regulator type: Transcription factor
Size: 1 genes in 1 operons
Method: comparative genomics reconstruction; positions are relative to the first gene's start codon
Biological process: Ascorbate utilization
Effector: SgaB2, ascorbate-specific PTS system, EIIB component; HPr, phosphocarrier protein
Regulator family: BglG
Regulator locus tag: SAG0194
Regulog: SgaR2 - Streptococcaceae

Regulated operons:
Operon sgaR2
  Site: AGATTGGGCTCAAATG at -68 (score 5)
  sgaR2 (SAG0194): Ascorbate utilization transcriptional regulator SgaR2, BglG family
